Relations of Homo sapiens MIR2278 in Comparative Toxicogenomics Database, through Pathway Commons

MIR2278 is affected by benzo[a]pyrene [PMID 27901495]; chromium(6+) [PMID 35101437]; hydrogen peroxide [PMID 26339600].